Organism: Bacillus subtilis 168
Source: SubtiWiki functional category

Genes and their functions (part 1 of 2):
- aexA (BSU_05160): export of toxic/ growth-inhibiting amino acids
- ahpF (BSU_40100): resistance against peroxide stress
- aimA (BSU_02120): low affinity uptake of serine, glutamate, asparagine, glycine, alanine, and beta-alanine
- aimB (BSU_02060): uptake of threonine and serine
- alaP (BSU_30530): uptake of D- and L-alanine and of ß-alanine
- albB (BSU_37380): antilisterial bacteriocin (subtilosin) production
- albC (BSU_37390): export of antilisterial bacteriocin (subtilosin)
- albD (BSU_37400): export of antilisterial bacteriocin (subtilosin)
- albG (BSU_37430): antilisterial bacteriocin (subtilosin) production
- alsT (BSU_18120): uptake of glutamine
- amj (BSU_04230): export of lipid II
- appA/1 (BSU_11381): unknown
- appB (BSU_11390): uptake of oligopeptides
- appC (BSU_11400): uptake of oligopeptides
- appD (BSU_11360): uptake of oligopeptides
- appF (BSU_11370): uptake of oligopeptides
- araE (BSU_33960): uptake of arabinose, galactose and xylose
- araN (BSU_28750): uptake of α-1,5-arabinooligosaccharides
- araP (BSU_28740): uptake of -1,5-arabinooligosaccharides
- araQ (BSU_28730): uptake of -1,5-arabinooligosaccharides
- artP (BSU_23980): arginine uptake
- artQ (BSU_23970): arginine uptake
- artR (BSU_23960): arginine uptake
- atpA (BSU_36830): ATP synthesis
- atpB (BSU_36870): ATP synthesis
- atpC (BSU_36800): ATP synthesis
- atpD (BSU_36810): ATP synthesis
- atpE (BSU_36860): ATP synthesis
- atpF (BSU_36850): ATP synthesis
- atpG (BSU_36820): ATP synthesis
- atpH (BSU_36840): ATP synthesis
- atpI (BSU_36880): ATP synthesis
- azlC (BSU_26710): export of amino acids
- azlD (BSU_26700): export of amino acids
- bacE (BSU_37700): self-protection to bacilysin
- bcaP (BSU_09460): uptake of branched-chain amino acids, threonine, serine, and asparagine
- bceA (BSU_30380): protection of cell wall biosynthetic targets from inhibition by antimicrobial peptides
- bceB (BSU_30370): protection of cell wall biosynthetic targets from inhibition by antimicrobial peptides
- bceS (BSU_30390): resistance against toxic peptides
- bcrC (BSU_36530): cell wall synthesis, resistance to bacitracin and oxidative stress
- bdbB (BSU_21440): oxidative folding of proteins
- bdbC (BSU_33470): oxidative folding of proteins
- bdbD (BSU_33480): oxidative folding of proteins
- bglP (BSU_39270): beta-glucoside uptake and phosphorylation, control of licT activity
- blt (BSU_26590): spermidine export
- bmr (BSU_24010): multidrug resistance
- bmrA (BSU_34820): multiple antibiotic resistance
- bmrC (BSU_09710): multiple antibiotic resistance
- bmrD (BSU_09720): multiple antibiotic resistance
- bofA (BSU_00230): control of sigma-K activation
- braB (BSU_29600): uptake of branched-chain amino acids
- brnQ (BSU_26690): uptake of valine and isoleucine
- cadA (BSU_33490): cadmium export
- capE (BSU_35870): capsule synthesis
- catD (BSU_08230): detoxification of catechol
- cccA (BSU_25190): respiration
- cccB (BSU_35270): respiration
- ccdA (BSU_17930): cytochrome c synthesis
- cdaA (BSU_01750): synthesis of c-di-AMP
- cdaR (BSU_01760): regulation of c-di-AMP synthesis
- cdsA (BSU_16540): biosynthesis of phospholipids
- chaA (BSU_07920): calcium export
- cheA (BSU_16430): chemotactic signal modulator
- cimH (BSU_38770): citrate uptake
- citH (BSU_39060): citrate uptake
- citM (BSU_07610): uptake of citrate and magnesium
- citS (BSU_07580): regulation of citrate uptake
- clsA (BSU_36590): biosynthesis of phospholipids
- comC (BSU_28070): genetic competence
- comEA (BSU_25590): genetic competence
- comEC (BSU_25570): genetic competence
- comFA (BSU_35470): genetic competence
- comGA (BSU_24730): genetic competence
- comGB (BSU_24720): genetic competence, DNA uptake
- comGC (BSU_24710): genetic competence
- comGD (BSU_24700): genetic competence, DNA uptake
- comGE (BSU_24690): genetic competence, DNA uptake
- comGF (BSU_24680): genetic competence, DNA uptake
- comGG (BSU_24670): genetic competence, DNA uptake
- comP (BSU_31690): regulation of genetic competence and quorum sensing
- comQ (BSU_31710): regulation of quorum sensing
- conB (BSU_04910): conjugative transfer of ICEBs1
- conC (BSU_04920): conjugative transfer of ICEBs1
- conD (BSU_04930): conjugative transfer of ICEBs1
- conE (BSU_04940): conjugative transfer of ICEBs1
- conG (BSU_04960): conjugative transfer of ICEBs1
- copA (BSU_33500): copper export, detoxification
- corA (BSU_24740): unknown
- cpaA (BSU_11640): export of potassium ions
- csbA (BSU_35180): protection against paraquat stress
- csbB (BSU_08600): lipoteichoic acid glycosylation , survival of stress conditions
- csbC (BSU_39810): protection against paraquat stress
- csbX (BSU_27760): unknown
- cshA (BSU_04580): RNA helicase
- cssS (BSU_33020): control of cellular responses to protein secretion stress
- cstA (BSU_28710): uptake of pyruvate
- ctaA (BSU_14870): heme biosynthesis
- ctaB (BSU_14880): heme biosynthesis
- ctaC (BSU_14890): respiration
- ctaD (BSU_14900): respiration
- ctaE (BSU_14910): respiration
- ctaF (BSU_14920): respiration
- ctaG (BSU_14930): formation of functional cytochrome C-oxidase (caa3)
- ctaK (BSU_30660): assembly of the CuA center in cytochrome caa3 (together with sco)
- ctaM (BSU_19140): control of activity of both cytochrome caa3 and cytochrome aa3
- ctaO (BSU_12080): heme biosynthesis
- ctpA (BSU_19590): unknown
- cwlK (BSU_02810): cell wall turnover
- cwlP (BSU_21350): cell wall turnover
- cydA (BSU_38760): respiration
- cydB (BSU_38750): respiration
- cydC (BSU_38740): required for expression of cytochrome bd
- cydD (BSU_38730): required for expression of cytochrome bd
- cysP (BSU_15580): sulfate uptake
- czcD (BSU_26650): cation efflux, resistence against Zn, Cu, Co, Ni
- dacA (BSU_00100): carboxypeptidase
- dacB (BSU_23190): control of peptide cross-linking in spore peptidoglycan
- dctP (BSU_04470): uptake of succinate, fumurate, malate and oxaloacetate
- dctS (BSU_04450): regulation of the dctS-dctR-dctP operon
- ddcP (BSU_15050): degradation of yneA
- des (BSU_19180): adaptation of membrane fluidity at low temperatures
- desK (BSU_19190): regulation of cold shock expression of des
- dgcK (BSU_09120): synthesis of c-di-GMP
- dgcW (BSU_13420): synthesis of c-di-GMP
- dgkA (BSU_25310): cell wall biosynthesis
- dhbF (BSU_31960): biosynthesis of the siderophore bacillibactin
- divIB (BSU_15240): septum formation
- divIC (BSU_00620): septum formation
- divIVA (BSU_15420): division site selection, chromosome segregation and control of peptidoglycan homeostasis
- dltB (BSU_38510): biosynthesis of teichoic acid
- dltD (BSU_38530): biosynthesis of teichoic acid
- dltX (BSU_38499): D-alanylation of lipoteichoic acid
- dppB (BSU_12930): uptake of dipeptides
- dppC (BSU_12940): uptake of dipeptides
- dppD (BSU_12950): uptake of dipeptides
- dppE (BSU_12960): uptake of dipeptides
- dtpT (BSU_03670): uptake of di- and tripeptides
- dynA (BSU_22030): fusion of membranes
- ebrA (BSU_17300): multidrug resistance
- ebrB (BSU_17290): multidrug resistance
- ecfA1 (BSU_01450): uptake of micronutrients
- ecfA2 (BSU_01460): uptake of micronutrients
- ecfT (BSU_01470): uptake of micronutrients
- ecsA (BSU_10040): regulation of the secretion apparatus and of intra-membrane proteolysis
- ecsB (BSU_10050): regulation of the secretion apparatus and of intra-membrane proteolysis
- efeB (BSU_38260): ferrous iron conversion
- efeO (BSU_38270): elemental iron uptake
- efeU (BSU_38280): elemental iron uptake
- eno (BSU_33900): enzyme in glycolysis/ gluconeogenesis
- epeA (BSU_40150): control of liaR-liaS activity
- epeB (BSU_40140): control of liaR-liaS activity
- epeP (BSU_40160): control of liaR-liaS activity
- epsA (BSU_34370): biofilm formation
- epsC (BSU_34350): Biofilm formation, biosynthesis of UDP-N,N’-diacetylbacillosamine (with epsN and epsM)
- epsE (BSU_34330): biofilm formation
- epsG (BSU_34310): biofilm formation
- epsK (BSU_34265): export of extracellular poly-N-acetylglucosamine
- epsL (BSU_34250): biofilm formation
- essB (BSU_31890): export of yfjA, yukE, yxiB, ywqH
- exuT (BSU_12360): hexuronate uptake
- ezrA (BSU_29610): control of ftsZ ring formation
- facZ (BSU_29780): control of division site placement
- fadE (BSU_32820): fatty acid degradation
- fadF (BSU_37180): fatty acid degradation
- fecC (BSU_07520): iron uptake
- fecD (BSU_07510): acquisition of iron
- fecE (BSU_07500): iron uptake
- fecF (BSU_07490): iron uptake
- feuA (BSU_01630): acquisition of iron
- feuB (BSU_01620): acquisition of iron
- feuC (BSU_01610): acquisition of iron
- fhuB (BSU_33310): siderophore uptake
- fhuC (BSU_33290): siderophore uptake
- fhuG (BSU_33300): siderophore uptake
- figP (BSU_24480): spore germination
- fisB (BSU_32350): release of the forespore into the mother cell cytoplasm
- flgE (BSU_16290): movement and chemotaxis
- flhA (BSU_16390): flagellum and nanotube assembly
- flhB (BSU_16380): flagellum and nanotube assembly
- fliF (BSU_16210): movement and chemotaxis
- fliG (BSU_16220): movement and chemotaxis
- fliJ (BSU_16250): movement and chemotaxis
- fliL (BSU_16300): movement and chemotaxis
- fliM (BSU_16310): movement and chemotaxis
- fliO (BSU_16340): flagellum and nanotube assembly
- fliP (BSU_16350): flagellum and nanotube assembly
- fliQ (BSU_16360): flagellum and nanotube assembly
- fliR (BSU_16370): flagellum and nanotube assembly
- fliY (BSU_16320): movement and chemotaxis
- floA (BSU_25380): control of membrane fluidity
- floT (BSU_31010): control of membrane fluidity
- fluC (BSU_09600): export of flouride
- fpbN (BSU_03800): acquisition of iron
- fpbO (BSU_03810): acquisition of iron
- fpbP (BSU_03820): acquisition of iron
- fpbQ (BSU_03830): acquisition of iron
- frlB (BSU_32610): metabolism of aminoacylated fructose
- frlM (BSU_32580): uptake of sugar amines
- frlN (BSU_32590): uptake of sugar amines
- frlO (BSU_32600): uptake of sugar amines
- frlP (BSU_32550): uptake of sugar amines
- fruA (BSU_14400): fructose uptake and phosphorylation
- ftsA (BSU_15280): formation of Z-ring
- ftsE (BSU_35260): control of cell wall synthesis
- ftsH (BSU_00690): cell division, sporulation initiation
- ftsL (BSU_15150): Z-ring maturation and focusing septal peptidoglycan synthesis
- ftsW (BSU_14850): cell division
- ftsX (BSU_35250): control of cell wall synthesis
- ftsY (BSU_15950): protein secretion
- ftsZ (BSU_15290): formation of Z-ring
- gabP (BSU_06310): utilization of gamma-amino butyric acid
- gamP (BSU_02350): glucosamine uptake and phosphorylation
- ganP (BSU_34150): uptake of galactotriose
- ganQ (BSU_34140): uptake of galactotriose
- ganS (BSU_34160): uptake of galactotriose
- gdpP (BSU_40510): control of sporulation initiation, cell wall homeostasis
- gerAA (BSU_33050): germination response to alanine
- gerAB (BSU_33060): germination response to alanine
- gerAC (BSU_33070): germination response to L-alanine
- gerBA (BSU_35800): germination response to the combination of glucose, fructose, and KCl
- gerBB (BSU_35810): germination
- gerBC (BSU_35820): germination
- gerD (BSU_01550): germination
- gerKA (BSU_03700): germination response to the combination of glucose, fructose, aspartate, and KCl
- gerKB (BSU_03720): germination
- gerKC (BSU_03710): germination
- gerKD (BSU_03690): germination
- ggaB (BSU_35680): biosynthesis of teichoic acid
- glcP (BSU_10520): unknown
- glcU (BSU_03920): unknown
- glnH (BSU_27440): glutamine uptake
- glnK (BSU_02440): regulation of the glsA-glnT operon
- glnM (BSU_27450): glutamine uptake
- glnP (BSU_27460): glutamine uptake
- glnQ (BSU_27430): glutamine uptake
- glnT (BSU_02420): glutamine uptake
- glpF (BSU_09280): glycerol uptake
- glpT (BSU_02140): glycerol-3-phosphate uptake
- gltP (BSU_02340): unknown
- gltT (BSU_10220): glutamate and aspartate uptake
- gntP (BSU_40070): gluconate uptake
- gpsB (BSU_22180): cell division, cell elongation, spatiotemporal control of penicillin‐binding protein activity
- gtcA (BSU_38210): glycosylation of teichoic acids
- hbuT (BSU_39000): 3-hydroxybutyrate utilization
- hemY (BSU_10140): biosynthesis of heme
- htpX (BSU_13490): quality control of membrane proteins
- htrA (BSU_12900): protein quality control
- htrB (BSU_33000): protein quality control
- htrC (BSU_40360): unknown
- hutM (BSU_39390): histidine uptake
- iolF (BSU_39710): D-chiro-inositol uptake
- iolT (BSU_06230): myo-inositol uptake
- kapB (BSU_31460): control of sporulation initiation
- kbaA (BSU_01560): control of sporulation initiation
- kdgT (BSU_22090): utilization of galacturonic acid
- khtS (BSU_09870): control of potassium ion efflux
- khtT (BSU_09860): potassium ion efflux
- khtU (BSU_09850): potassium ion efflux
- kimA (BSU_04320): potassium uptake
- kinB (BSU_31450): initiation of sporulation
- kinC (BSU_14490): initiation of sporulation
- kinD (BSU_13660): initiation of sporulation
- ktrA (BSU_31090): potassium uptake
- ktrB (BSU_31100): potassium uptake
- ktrC (BSU_14510): potassium uptake
- ktrD (BSU_13500): potassium uptake
- lctP (BSU_03060): lactate excretion
- leuA (BSU_28280): biosynthesis of leucine
- levB (BSU_34460): levan degradation
- levF (BSU_27050): fructose uptake and phosphorylation
- levG (BSU_27040): fructose uptake and phosphorylation
- lgt (BSU_34990): lipomodification of lipoproteins
- liaF (BSU_33100): control of liaR activity
- liaG (BSU_33110): unknown
- liaI (BSU_33130): resistance against oxidative stress and cell wall antibiotics
- liaS (BSU_33090): control of liaR activity in response to bacitracin
- licC (BSU_38580): lichenan uptake and phosphorylation
- lmrB (BSU_02670): resistance to lincomycin
- lnrJ (BSU_08290): involved in resistance to linearmycin
- lnrL (BSU_08310): resistance to linearmycin
- lnrM (BSU_08320): resistance to linearmycin
- lnrN (BSU_08330): resistance to linearmycin
- lonB (BSU_28210): protein quality control
- lplA (BSU_07100): unknown
- lplB (BSU_07110): unknown
- lplC (BSU_07120): unknown
- lspA (BSU_15450): protein secretion
- ltaS (BSU_07710): biosynthesis of lipoteichoic acid
- lutP (BSU_34190): lactate uptake
- lytA (BSU_35640): autolysis
- lytB (BSU_35630): autolysis
- lytS (BSU_28930): control of pyruvate utilization
- maeN (BSU_31580): malate uptake
- malA (BSU_08180): maltose utilization
- malK (BSU_31520): regulation of malate uptake
- malP (BSU_08200): maltose uptake and phosphorylation
- manP (BSU_12010): mannose uptake and phosphorylation, control of manR activity
- mbl (BSU_36410): cell shape determination
- mcpA (BSU_31240): control of chemotaxis, sensing of acidic enviromnents
- mcpB (BSU_31260): control of chemotaxis, sensing of different compounds
- mcpC (BSU_13950): control of chemotaxis to proline, threonine, glycine, serine, lysine, valine and arginine
- mdh (BSU_29120): TCA cycle
- mdr (BSU_03070): drug resistance
- mdtP (BSU_32880): multidrug resistance
- mdxE (BSU_34610): maltodextrin utilization
- mdxF (BSU_34600): maltodextrin utilization
- mdxG (BSU_34590): maltodextrin utilization
- meeF (BSU_02920): resistance to Mn2+ intoxication, co-translocational metalation of Mn2+-dependent membrane and extracellular enzymes
- meeY (BSU_13440): resistance to Mn2+ intoxication, co-translocational metalation of Mn2+-dependent membrane and extracellular enzymes
- melC (BSU_30290): uptake of melibiose and raffinose
- melD (BSU_30280): uptake of melibiose and raffinose
- melE (BSU_30270): uptake of melibiose and raffinose
- menA (BSU_38490): biosynthesis of menaquinone
- metN (BSU_32750): methionine uptake
- metP (BSU_32740): methionine uptake
- metQ (BSU_32730): methionine uptake
- mgtE (BSU_13300): magnesium uptake
- mifM (BSU_23880): control of yidC2 translation
- minC (BSU_28000): septum placement
- minD (BSU_27990): septum placement
- minJ (BSU_35220): cell division site selection
- mleN (BSU_23560): malate uptake
- mmr (BSU_37570): resistance to methylenomycin A
- mneP (BSU_05470): Mn(II) export
- mneS (BSU_06320): Mn(II) export
- mntB (BSU_30760): manganese uptake
- mntC (BSU_30750): manganese uptake
- mntD (BSU_30740): manganese uptake
- mntH (BSU_04360): manganese uptake
- motA (BSU_13690): Motility and chemotaxis
- motB (BSU_13680): Motility and chemotaxis
- motP (BSU_29730): motility and chemotaxis
- motS (BSU_29720): motility and chemotaxis
- mpfA (BSU_09550): export of magnesium
- mprF (BSU_08425): lysyl-phosphatidylglycerol lipid biosynthesis
- mraY (BSU_15190): peptidoglycan precursor biosynthesis
- mreB (BSU_28030): cell shape determination
- mreBH (BSU_14470): cell shape determation
- mreC (BSU_28020): cell shape determation
- mreD (BSU_28010): cell shape determation
- mrpA (BSU_31600): sodium export
- mrpB (BSU_31610): sodium export
- mrpC (BSU_31620): sodium export
- mrpD (BSU_31630): sodium export
- mrpE (BSU_31640): sodium export
- mrpF (BSU_31650): sodium export
- mrpG (BSU_31660): sodium export
- mscL (BSU_36360): resistance to osmotic downshock, glycine betaine export
- msmX (BSU_38810): uptake of maltodextrin, melibiose (probably), and galactooligosaccharides
- mstX (BSU_31321): unknown
- mtlA (BSU_03981): mannitol uptake and phosphorylation, control of mtlR activity
- mtnK (BSU_13560): methionine salvage
- mtrA (BSU_07340): uptake of methylthioribose
- murG (BSU_15220): peptidoglycan precursor biosynthesis
- murJ (BSU_30050): export of lipid II
- nagP (BSU_07700): N-acetylglucosamine uptake and phosphorylation
- narG (BSU_37280): nitrate respiration, nitrogen assimilation
- narH (BSU_37270): nitrate respiration, nitrogen assimilation
- narI (BSU_37250): nitrate respiration, nitrogen assimilation
- narK (BSU_37320): nitrate respiration, nitrite export
- nasA (BSU_03330): nitrate uptake
- natA (BSU_02750): sodium export
- natB (BSU_02760): sodium export
- natK (BSU_02730): regulation of the natA-natB operon
- ndh (BSU_12290): respiration
- ndhF (BSU_01830): uptake of bicarbonate
- nhaC (BSU_09680): pH homeostasis
- nhaK (BSU_33420): monovalent cation export
- niaP (BSU_02950): uptake of niacin
- nin (BSU_03420): genetic transformation, DNA uptake
- noc (BSU_40990): control of cell division
- nonA: confers resistance to infection with phage SP10
- nrgA (BSU_36510): ammonium uptake
- nrgB (BSU_36520): regulation of ammonium uptake
- nucA (BSU_03430): genetic transformation, DNA uptake
- nupC (BSU_39410): pyrimidine uptake
- nupG (BSU_39020): purine uptake
- nupN (BSU_31540): uptake of guanosine
- nupO (BSU_31550): uptake of guanosine
- nupP (BSU_31560): uptake of guanosine
- nupQ (BSU_31570): uptake of guanosine
- oatA (BSU_27140): resistance to lysozyme
- odhB (BSU_19360): TCA cycle
- oppA (BSU_11430): initiation of sporulation, competence development
- oppB (BSU_11440): initiation of sporulation, competence development
- oppC (BSU_11450): initiation of sporulation, competence development
- oppD (BSU_11460): initiation of sporulation, competence development
- oppF (BSU_11470): initiation of sporulation, competence development
- opuAA (BSU_02980): compatible solute transport
- opuAB (BSU_02990): compatible solute transport
- opuAC (BSU_03000): compatible solute transport
- opuBA (BSU_33730): compatible solute transport
- opuBB (BSU_33720): compatible solute transport
- opuBC (BSU_33710): compatible solute transport
- opuBD (BSU_33700): compatible solute transport
- opuCA (BSU_33830): compatible solute transport
- opuCB (BSU_33820): compatible solute transport
- opuCC (BSU_33810): compatible solute transport
- opuCD (BSU_33800): compatible solute transport
- opuD (BSU_30070): compatible solute transport
- opuE (BSU_06660): compatible solute transport
- panU (BSU_10370): uptake of pantothenate
- parA (BSU_40970): forespore chromosome partitioning / negative regulation of Sporulation initiation
- pbpA (BSU_25000): formation of a rod-shaped peptidoglycan cell wall, spore outgrowth
- pbpB (BSU_15160): septation, cell division
- pbpD (BSU_31490): bifunctional glucosyltransferase/ transpeptidase
- pbpE (BSU_34440): endopeptidase
- pbpF (BSU_10110): bifunctional glucosyltransferase/ transpeptidase, synthesis of spore peptidoglycan
- pbpG (BSU_37510): bifunctional glucosyltransferase/ transpeptidase, synthesis of spore peptidoglycan, stabilization of septal pore during engulfment
- pbpH (BSU_13980): formation of a rod-shaped peptidoglycan cell wall
- pbpI (BSU_27310): unknown
- pbpX (BSU_16950): endopeptidase
- pbuE (BSU_05800): nucleotide metabolism
- pbuG (BSU_06370): hypoxanthine and guanine uptake
- pbuX (BSU_22060): xanthine uptake
- pdaC (BSU_12100): cell wall modification
- pdhB (BSU_14590): links glycolysis and TCA cycle
- pdhC (BSU_14600): links glycolysis and TCA cycle
- petA (BSU_02280): export of phosphatidylethanolamine
- pfeT (BSU_13850): protection against toxic iron
- pftA (BSU_28910): uptake of pyruvate
- pftB (BSU_28900): uptake of pyruvate
- pghC (BSU_17270): polyglutamic acid degradation
- pghL (BSU_17820): polyglutamic acid degradation
- pgpB (BSU_19650): phospholipid biosynthesis
- pgpH (BSU_25330): control of c-di-AMP homeostasis
- pgsA (BSU_16920): biosynthesis of phospholipids
- phoR (BSU_29100): regulation of phosphate metabolism
- pit (BSU_12840): phosphate uptake
- plsC (BSU_09540): biosynthesis of phospholipids
- plsX (BSU_15890): biosynthesis of phospholipids
- plsY (BSU_18070): biosynthesis of phospholipids
- ponA (BSU_22320): bifunctional glucosyltransferase/ transpeptidase, polymerizes and cross-links peptidoglycan
- prkC (BSU_15770): regulation of growth and germination in response to muropeptides and Lipid II
- prsA (BSU_09950): protein folding
- prsW (BSU_22940): control of SigW activity
- psd (BSU_02290): biosynthesis of phosphatidylethanolamine
- psdA (BSU_34700): export of toxic peptides
- psdB (BSU_34690): export of toxic peptides
- psdS (BSU_34710): resistance against toxic peptides
- pspA (BSU_06180): protection of the membrane
- pssA (BSU_02270): biosynthesis of phosphatidylethanolamine
- pstA (BSU_24970): high-affinity phosphate uptake
- pstBA (BSU_24960): high-affinity phosphate uptake
- pstC (BSU_24980): high-affinity phosphate uptake
- pstS (BSU_24990): high-affinity phosphate uptake
- ptsG (BSU_13890): glucose transport and phosphorylation, control of glcT activity
- pucI (BSU_36470): purine utilization
- pucJ (BSU_32430): purine utilization
- pucK (BSU_32440): purine utilization
- purL (BSU_06480): purine biosynthesis
- putP (BSU_03220): proline uptake
- pycA (BSU_14860): replenishment of the oxaloacetate pool
- pyrAB (BSU_15520): pyrimidine biosynthesis
- pyrP (BSU_15480): uracil transport in/out via proton symport
- qcrA (BSU_22560): respiration
- qcrB (BSU_22550): respiration
- qcrC (BSU_22540): respiration
- qoxA (BSU_38170): respiration
- qoxB (BSU_38160): respiration
- qoxC (BSU_38150): respiration
- qoxD (BSU_38140): respiration
- rasP (BSU_16560): control of cell division, and sigV and sigW activity
- rbsA (BSU_35940): ribose uptake
- rbsB (BSU_35960): ribose uptake
- rbsC (BSU_35950): ribose uptake
- rbsD (BSU_35930): ribose uptake
- resA (BSU_23150): cytochrome c biogenesis
- resB (BSU_23140): cytochrome c biogenesis
- resC (BSU_23130): cytochrome c biogenesis
- resE (BSU_23110): regulation of aerobic and anaerobic respiration
- rhgK (BSU_06950): unknown
- rhgR (BSU_07010): regulation of pectin utilization
- rhiF (BSU_06980): uptake of rhamnose oligosaccharides
- rhiG (BSU_06990): uptake of rhamnose oligosaccharides
- rhiL (BSU_06970): uptake of rhamnose oligosaccharides
- ribU (BSU_23050): riboflavin uptake
- ricT (BSU_00320): control of RNase Y activity, see Targets of the Y complex
- rmgR (BSU_30150): unknown
- rny (BSU_16960): RNA processing and degradation
- rocC (BSU_37760): arginine, ornithine and citrulline uptake
- rocE (BSU_40330): arginine, ornithine and citrulline uptake
- rodA (BSU_38120): control of cell shape and elongation
- rodZ (BSU_16910): septum positioning during vegetative growth

This is the category Membrane proteins (part 1 of 2)

Parent categories: Groups of genes
